LTB
Organism: Homo sapiens
Protein name: Lymphotoxin-beta

Ligands in cell-cell communication lists:
1. LTBR (Tumor necrosis factor receptor superfamily member 3): listed by Baccin 2019 (via LIANA); most lists have ligand and receptor the other way round